iLB1027_lipid: Amino acid metabolism: Asparagine metabolism
Organism: Phaeodactylum tricornutum CCAP 1055/1
3 reactions and 5 genes.

1. Asparagine synthase (glutamine-hydrolysing) (ASNS1), EC 6.3.5.4
   L-Aspartate + ATP + L-Glutamine + H2O -> AMP + L-Asparagine + L-Glutamate + H+ + Diphosphate  (cytosol)
   Genes: PHATRDRAFT_18337
   Rhea 12231, 12229; KEGG R00578; MetaNetX MNXR96059

2. Asparagine-oxo-acid transaminase (AOATA_h)
   L-Asparagine + Pyruvate <-> 2-Oxosuccinamate + L-Alanine  (chloroplast)
   Genes: PHATRDRAFT_10073 or PHATRDRAFT_10257 or PHATRDRAFT_draft870

3. Asparagine-oxo-acid transaminase (AOATA_m)
   L-Asparagine + Pyruvate <-> 2-Oxosuccinamate + L-Alanine  (mitochondria)
   Genes: PHATRDRAFT_draft870 or AAT_2 [PHATRDRAFT_23871]